Enzyme: MMP20
Organism: Homo sapiens
Modification: cleavage
Protein name: Matrix metalloproteinase-20

Substrates and sites (the sources may list a subunit or partner of the modifying enzyme):
- ACAN: Asn360 [SIGNOR; PMID 10922468]